Automatic matches of the figure's words to Homo sapiens gene names (unchecked): SMAD2, SMAD3, SMAD4, CTNNB1, CDH1, CDH5, HEY1

Caption: Signaling crosstalk between the TGF-β-activated pathway and other pathways during EMT (according to Xu et al. []).
Paper: Cell Models to Study Regulation of Cell Transformation in Pathologies of Retinal Pigment Epithelium. Alla V. Kuznetsova, et al. J Ophthalmol. 2014;2014:801787. PMC4142280, F4
Pathway figure: Signaling crosstalk between the TGF-Beta-activated pathway and other pathways during EMT (according to Xu et al
